Possible Homo sapiens genes, matched automatically to the figure's text: MST1, LATS2, LATS1, YAP1, IL6, CXCL6, CXCL1, PINK1, TFAM, CCL19

Caption: Schematic diagram showing the yes-associated protein 1 (YAP1) as a critical molecular pattern for diabetic kidney disease (DKD). The initiation of DKD within tubule cells triggers the activation of the Hippo signaling pathway, leading to the degradation of the downstream core mediator YAP1. This cascade results in the disruption of YAP1-mediated mitochondrial quality control, characterized by impaired mitobiogenesis and mitophagy. Consequently, there is an elevation in the production of mitochondrial reactive oxygen species (mtROS), a decline in mitochondrial membrane potential (MMP, ΔΨm), mtDNA copy numbers, oxygen consumption rate, and the enzymatic activity of mitochondrial respiratory chain complexes. These molecular alterations stimulate the synthesis of inflammatory cytokines (such as IL6) and chemokines (CXCL1, CXCL6, and CCL19) by tubule cells, instigating the recruitment and activation of macrophages. This intricate process significantly contributes to the pathogenesis of DKD. MST1, serine/threonine kinase 4; MST2, serine/threonine kinase 3; MOB1, MOB kinase activator 1; LATS1, large tumor suppressor kinase 1; LATS2, and large tumor suppressor kinase 2; TAZ, Tafazzin; TEAD, TEA domain transcription factor; PGC1ɑ, peroxisome proliferator-activated receptor γ coactivator α; TFAM, mitochondrial transcription factor A; PINK1, tensin homolog induced kinase 1; LC3B-Ⅱ, microtubule-associated protein 1 light chain 3B-Ⅱ; p62, ubiquitin-binding protein sequestosome 1; IL6, interleukin 6; CXCL1, C-X-C motif chemokine ligand 1; CCL19, C–C motif chemokine ligand; CXCL6, C-X-C motif chemokine ligand 6
Paper: YAP1 preserves tubular mitochondrial quality control to mitigate diabetic kidney disease. Siyang Ye, et al. Redox Biol. 2024 Dec;78(NA). PMC11629574, F8
Pathway figure: Schematic diagram showing the yes-associated protein 1 (YAP1) as a critical molecular pattern for diabetic kidney disease (DKD)
